L-arginine biosynthesis in Paracoccidioides brasiliensis (strain Pb03)

Class: Amino-acid biosynthesis

Sub-pathway: L-ornithine and N-acetyl-L-glutamate from L-glutamate and N(2)-acetyl-L-ornithine (cyclic)
Step 1 of 1: Arginine biosynthesis bifunctional protein ArgJ, mitochondrial, gene PABG_05513, UniProt C0SCV8, EC 2.3.1.35, 2.3.1.1
  N(2)-acetyl-L-ornithine + L-glutamate = N-acetyl-L-glutamate + L-ornithine [RHEA:15349]
  L-glutamate + acetyl-CoA = N-acetyl-L-glutamate + CoA + H(+) [RHEA:24292]
  Location: Mitochondrion matrix
  Evidence for the pathway: by sequence model

Sub-pathway: N(2)-acetyl-L-ornithine from L-glutamate
Step 1 of 4: Arginine biosynthesis bifunctional protein ArgJ, mitochondrial, gene PABG_05513, UniProt C0SCV8, EC 2.3.1.35, 2.3.1.1
  N(2)-acetyl-L-ornithine + L-glutamate = N-acetyl-L-glutamate + L-ornithine [RHEA:15349]
  L-glutamate + acetyl-CoA = N-acetyl-L-glutamate + CoA + H(+) [RHEA:24292]
  Location: Mitochondrion matrix
  Evidence for the pathway: by sequence model
